iEC1364_W: Benzoate degradation
Organism: Escherichia coli W
1 reaction and 1 gene.
The model file names no subsystems; reactions are grouped by the subsystem or pathway that their identifiers have in BiGG, VMH, KEGG or MetaCyc, so a group may be only a fragment of its pathway.

reaction | equation | compartment | EC | gene rule | PMID
3-oxoadipyl-CoA thiolase | Coenzyme A + 3-Oxoadipyl-CoA → Acetyl-CoA + Succinyl-CoA | cytosol | 2.3.1.16, 2.3.1.174 | paaE [ECW_m1531] | -